# Cytochrome P450 2D6 (CYP2D6, UniProt P10635)

Organism: Homo sapiens
Cofactors: Heme
EC: 1.14.14.1

## Function
Responsible for the metabolism of many drugs and environmental chemicals that it oxidizes. It is involved in the metabolism of drugs such as antiarrhythmics, adrenoceptor antagonists, and tricyclic antidepressants.

## Reactions catalysed
Codeine + Oxygen + NADH => Morphine + Water + Formaldehyde + NAD
Tamoxifen + NADPH + Hydrogen Ion + Oxygen => 4-Hydroxytamoxifen + NADP + Water
N-Desmethyltamoxifen + NADPH + Hydrogen Ion + Oxygen => Endoxifen + Water + NADP
Methadone => 2-ethyl-1,5-dimethyl-3,3-diphenylpyrrolinium (EDDP)
Codeine => Morphine
Citalopram + Oxygen + Water => Citalopram N-oxide + Hydrogen peroxide
Citalopram + Oxygen + NADH => N-Desmethylcitalopram + Water + Formaldehyde + NAD
N-Desmethylcitalopram + Oxygen + NADH => Didemethylcitalopram + Water + Formaldehyde + NAD
Clomipramine + Oxygen + NADPH + Hydrogen => 2-Hydroxyclomipramine + Water + NADP
Desmethylclomipramine + Oxygen + NADPH + Hydrogen Ion => 2-hydroxydesmethyl clomipramine + Water + NADP
N-Desmethyltramadol + Oxygen + NADH => N,O-Didesmethyltramadol + Formaldehyde + NAD + Water
Tramadol + Oxygen + NADH => O-Desmethyltramadol + Formaldehyde + NAD + Water
O-Desmethyltramadol + NADH + Oxygen => N,O-Didesmethyltramadol + Formaldehyde + Water + NAD
Desipramine + Oxygen + NADPH + Hydrogen Ion => 2-hydroxydesipramine + Water + NADP
Imipramine + Oxygen + NADPH + Hydrogen Ion => 2-hydroxyimipramine + Water + NADP
Doxepin + Oxygen + NADPH + Hydrogen Ion => (E)-2-hydroxydoxepin + Water + NADP
N-Desmethyldoxepin + Oxygen + NADPH + Hydrogen Ion => (E)-2-Hydroxy-N-desmethyldoxepin + Water + NADP
Nevirapine + Oxygen + NADPH + Hydrogen Ion => 12-Hydroxynevirapine + Water + NADP
Nevirapine + Oxygen + NADPH + Hydrogen Ion => 8-Hydroxynevirapine + Water + NADP
N-Desmethylvenlafaxine + Oxygen + NADH => N,O-Didesmethylvenlafaxine + Formaldehyde + NAD + Water
Venlafaxine + Oxygen + NADH => O-Desmethylvenlafaxine + Formaldehyde + NAD + Water
Acetaminophen + NAD => NAPQI + NADH
Fluoxetine + Oxygen + NADH => Norfluoxetine + Water + Formaldehyde + NAD
Tamoxifen + NADPH + Hydrogen Ion + Oxygen => 4'-Hydroxytamoxifen + Water + NADP
Phenytoin arene-oxide + Water => Phenytoin dihydrodiol
Hydroxyphenytoin + Oxygen + NADPH + Hydrogen Ion => Phenytoin catechol + Water + NADP
Ticlopidine + Hydrogen Ion + Oxygen + NADPH => 2-Oxoticlopidine + NADP + Water
2-Oxoticlopidine => UR-4501

## Regulation
Celecoxib inhibits (-) Cytochrome P450 2D6